Hnrnpc (MGI:MGI:107795)
GO-CAM causal activity model. Organism: Mus musculus.

Annotated activities:
- Hnrnpc has mRNA binding [direct assay: PMID 9128719]
Other statements:
- Hnrnpc (located in nucleus) [direct assay: PMID 10716735]
- Hnrnpc (located in pronucleus (part of animal zygote)) [direct assay: PMID 7768196]